An enzyme

## Reaction
* Similar, but not identical, to that of thermolysin

The enzyme described above: bacillolysin
EC 3.4.24.28
Class: Hydrolases > Acting on peptide bonds (peptidases) > Metalloendopeptidases
Also called: Bacillus metalloendopeptidase; Bacillus subtilis neutral proteinase; anilozyme P 10; Bacillus metalloproteinase; Bacillus neutral proteinase; megateriopeptidase

## Comment
* Variants of this enzyme have been found in species of Bacillus including B. subtilis [1,6], B. amyloliquefaciens [5], B. megaterium (megateriopeptidase, [2]), B. mesentericus [10], B. cereus [3,8,9] and B. stearothermophilus [7]. In peptidase family M4 (thermolysin family). Formerly included in EC 3.4.24.4

## Orthologs
* bacillolysin (nprE, K01400)

## History
* EC 3.4.24.28 created 1972 as EC 3.4.24.4, part transferred 1992 to EC 3.4.24.28

## References
* Morihara K et al. Comparison of the specificities of various neutral proteinases from microorganisms. Arch Biochem Biophys 123:572-88 (1968) PMID:4967801
* Millet J and Acher R. [Specificity of megateriopeptidase: an amino-endopeptidase with hydrophobic characteristics] Eur J Biochem 9:456-62 (1969) PMID:4980359
* Feder J et al. Bacillus cereus neutral protease. Biochim Biophys Acta 251:74-8 (1971) PMID:5002444
* Holmquist B and Vallee BL. Esterase activity of zinc neutral proteases. Biochemistry 15:101-7 (1976) PMID:2276
* Vasantha N et al. Genes for alkaline protease and neutral protease from Bacillus amyloliquefaciens contain a large open reading frame between the regions coding for signal sequence and mature protein. J Bacteriol 159:811-9 (1984) PMID:6090391
* Yang MY et al. Cloning of the neutral protease gene of Bacillus subtilis and the use of the cloned gene to create an in vitro-derived deletion mutation. J Bacteriol 160:15-21 (1984) PMID:6090407
* Takagi M et al. Nucleotide sequence and promoter region for the neutral protease gene from Bacillus stearothermophilus. J Bacteriol 163:824-31 (1985) PMID:2993245
* Sidler W et al. The primary structure of Bacillus cereus neutral proteinase and comparison with thermolysin and Bacillus subtilis neutral proteinase. Biol Chem Hoppe Seyler 367:643-57 (1986) PMID:3092843
* Pauptit RA et al. Crystal structure of neutral protease from Bacillus cereus refined at 3.0 A resolution and comparison with the homologous but more thermostable enzyme thermolysin. J Mol Biol 199:525-37 (1988) PMID:3127592
* Stoeva S et al. Primary structure of a zinc protease from Bacillus mesentericus strain 76. Biochemistry 29:527-34 (1990) PMID:2302386
